MGR2 (SGD:S000006019)
GO-CAM causal activity model. Organism: Saccharomyces cerevisiae S288C.

Annotated activities:
- MGR2 acts in protein insertion into mitochondrial inner membrane [mutant phenotype: PMID 25454944]
- MGR2 acts in protein import into mitochondrial matrix [mutant phenotype: PMID 22613836]
- MGR2 has no recorded molecular function [no data found: GO_REF:0000015]
Other statements:
- MGR2 (located in mitochondrion) [high throughput direct assay: PMID 24769239]
- MGR2 (part of TIM23 mitochondrial import inner membrane translocase complex) [physical interaction: PMID 22613836]